Compound: (2S,3S)-2-Hydroxytridecane-1,2,3-tricarboxylate
KEGG compound C04655
Also called: (2S,3S)-2-Hydroxytridecane-1,2,3-tricarboxylic acid

Properties
Formula: C16H28O7
Exact mass: 332.1835
Mol weight: 332.39

Reactions
(2S,3S)-2-Hydroxytridecane-1,2,3-tricarboxylate + CoA <=> Lauroyl-CoA + H2O + Oxaloacetate (R03735, EC 2.3.3.2)

Classification
Lipids > FA  Fatty acyls > FA01 Fatty Acids and Conjugates > FA0117 Dicarboxylic acids

Cross-references
PubChem: 7241
ChEBI: 15608
LIPIDMAPS: LMFA01170074
NIKKAJI: J2.752.735C
